3-oxoacyl-[acyl-carrier-protein] synthase 1 (fabB, b2323, UniProt P0A953); also called 3-oxoacyl-[acyl-carrier-protein] synthase I, Beta-ketoacyl-ACP synthase I, KAS I

Organism: Escherichia coli K-12 MG1655
EC: 2.3.1.41
Location: Cytoplasm
General function: Involved in catalytic activity
Specific function: Catalyzes the condensation reaction of fatty acid synthesis by the addition to an acyl acceptor of two carbons from malonyl-ACP. Specific for elongation from C-10 to unsaturated C-16 and C-18 fatty acids

Reactions:
Acetyl-[acyl-carrier protein] + Malonyl-[acyl-carrier protein] <=> Acetoacetyl-[acp] + Carbon dioxide + Acyl-carrier protein
Dodecanoyl-[acyl-carrier protein] + Malonyl-[acyl-carrier protein] <=> 3-Oxotetradecanoyl-[acp] + Carbon dioxide + Acyl-carrier protein
Butyryl-[acp] + Malonyl-[acyl-carrier protein] <=> 3-Oxohexanoyl-[acp] + Carbon dioxide + Acyl-carrier protein
Hexanoyl-[acp] + Malonyl-[acyl-carrier protein] <=> 3-Oxooctanoyl-[acp] + Carbon dioxide + Acyl-carrier protein
Octanoyl-[acp] + Malonyl-[acyl-carrier protein] <=> 3-Oxodecanoyl-[acp] + Carbon dioxide + Acyl-carrier protein
Decanoyl-[acp] + Malonyl-[acyl-carrier protein] <=> 3-Oxododecanoyl-[acp] + Carbon dioxide + Acyl-carrier protein
Tetradecanoyl-[acp] + Malonyl-[acyl-carrier protein] <=> 3-Oxohexadecanoyl-[acp] + Carbon dioxide + Acyl-carrier protein
Hexadecanoyl-[acp] + Malonyl-[acyl-carrier protein] <=> 3-Oxostearoyl-[acp] + Acyl-carrier protein + Carbon dioxide
Acyl-[acyl-carrier protein] + Malonyl-[acyl-carrier protein] <=> 3-Oxoacyl-[acyl-carrier protein] + Carbon dioxide + Acyl-carrier protein
a malonyl-[acp] + a malonyl-[acp] methyl ester + Hydrogen ion => Carbon dioxide + a holo-[acyl-carrier protein] + 3-Ketoglutaryl-[acp] methyl ester
cis-Δ3-decenoyl-ACP + Hydrogen ion + a malonyl-[acp] => Carbon dioxide + a holo-[acyl-carrier protein] + 3-oxo-cis-Δ5-dodecenoyl-[acp]
cis-Δ5-dodecenoyl-[acp]  + Hydrogen ion + a malonyl-[acp] => a 3-oxo-cis-Δ7-tetradecenoyl-[acp]  + a holo-[acyl-carrier protein] + Carbon dioxide
trans-Δ3-cis-Δ7-tetradecenoyl-[acp] + Hydrogen ion + NADH => NAD + cis-Δ7-tetradecenoyl-[acp]
cis-Δ7-tetradecenoyl-[acp]  + Hydrogen ion + a malonyl-[acp] => Carbon dioxide + a holo-[acyl-carrier protein] + 3-oxo-cis-Δ9-hexadecenoyl-[acp]
2,3,4-saturated fatty acyl-[acp] + a malonyl-[acp] + Hydrogen ion => Carbon dioxide + a holo-[acyl-carrier protein] + 3-oxoacyl-[acp]
butyryl-[acp] + Hydrogen ion + a malonyl-[acp] => a holo-[acyl-carrier protein] + Carbon dioxide + 3-oxo-hexanoyl-[acp]
hexanoyl-[acyl-carrier-protein] + Hydrogen ion + a malonyl-[acp] => a holo-[acyl-carrier protein] + Carbon dioxide + 3-oxo-octanoyl-[acp]
Octanoyl-[acyl-carrier protein] + Hydrogen ion + a malonyl-[acp] => a holo-[acyl-carrier protein] + 3-oxo-decanoyl-[acp]  + Carbon dioxide
decanoyl-[acp] + a malonyl-[acp] => a holo-[acyl-carrier protein] + Carbon dioxide + 3-oxo-dodecanoyl-[acp]
dodecanoyl-[acp]  + Hydrogen ion + a malonyl-[acp] => a holo-[acyl-carrier protein] + Carbon dioxide + 3-oxo-myristoyl-[acp]
trans tetradec-2-enoyl-[acp] + Hydrogen ion + NADH => NAD + myristoyl-[acp]
myristoyl-[acp] + Hydrogen ion + a malonyl-[acp] => a holo-[acyl-carrier protein] + Carbon dioxide + 3-oxo-palmitoyl-[acp]
a malonyl-[acp] + Hydrogen ion => Carbon dioxide + an acetyl-[acp]
a malonyl-[acp] + Hydrogen ion + an acetyl-[acp] => Carbon dioxide + a holo-[acyl-carrier protein] + acetoacetyl-[acp]
Butyryl-ACP (n-C4:0ACP) + Hydrogen ion + Malonyl-[acyl-carrier protein] => 3 -Oxohexanoyl-[acyl-carrier protein] + acyl carrier protein + Carbon dioxide
Decanoyl-ACP (n-C10:0ACP) + Hydrogen ion + Malonyl-[acyl-carrier protein] => 3 -Oxododecanoyl-[acyl-carrier protein] + acyl carrier protein + Carbon dioxide
Hydrogen ion + Malonyl-[acyl-carrier protein] + Palmitoyl-ACP (n-C16:0ACP) => 3 -Oxooctadecanoyl-[acyl-carrier protein] + acyl carrier protein + Carbon dioxide
Acetyl-ACP + Hydrogen ion + Malonyl-[acyl-carrier protein] => acyl carrier protein + Acetoacetyl-ACP + Carbon dioxide
Dodecanoyl-ACP (n-C12:0ACP) + Hydrogen ion + Malonyl-[acyl-carrier protein] => 3 -Oxotetradecanoyl-[acyl-carrier protein] + acyl carrier protein + Carbon dioxide
Hydrogen ion + Hexanoyl-ACP (n-C6:0ACP) + Malonyl-[acyl-carrier protein] => 3 -Oxooctanoyl-[acyl-carrier protein] + acyl carrier protein + Carbon dioxide
Hydrogen ion + Malonyl-[acyl-carrier protein] + Myristoyl-ACP (n-C14:0ACP) => 3 -Oxohexadecanoyl-[acyl-carrier protein] + acyl carrier protein + Carbon dioxide
Hydrogen ion + Malonyl-[acyl-carrier protein] + Octanoyl-ACP (n-C8:0ACP) => 3 -Oxodecanoyl-[acyl-carrier protein] + acyl carrier protein + Carbon dioxide
cis-dec-3-enoyl-[acyl-carrier protein] (n-C10:1) + Hydrogen ion + Malonyl-[acyl-carrier protein] => 3 -oxo-cis-dodec-5-enoyl-[acyl-carrier protein] + acyl carrier protein + Carbon dioxide
cis-dodec-5-enoyl-[acyl-carrier protein] (n-C12:1) + Hydrogen ion + Malonyl-[acyl-carrier protein] => 3 -oxo-cis-myristol-7-eoyl-[acyl-carrier protein] + acyl carrier protein + Carbon dioxide
Hydrogen ion + Malonyl-[acyl-carrier protein] + cis-tetradec-7-enoyl-[acyl-carrier protein] (n-C14:1) => 3 -oxo-cis-palm-9-eoyl-[acyl-carrier protein] + acyl carrier protein + Carbon dioxide
Hydrogen ion + Malonyl-[acyl-carrier protein] => Acetyl-ACP + Carbon dioxide
Glutaryl-[acyl-carrier protein] methyl ester + Hydrogen ion + Malonyl-[acyl-carrier protein] => acyl carrier protein + Carbon dioxide + 3 -Oxo-pimeloyl-[acyl-carrier protein] methyl ester
Acyl-[acyl-carrier-protein] + malonyl-[acyl-carrier-protein] => 3-oxoacyl-[acyl-carrier-protein] + Carbon dioxide + [acyl-carrier-protein]

Metabolites:
Carbon dioxide; Hydrogen ion; malonyl-CoA methyl ester; NAD; NADH

Gene Ontology:
Function: catalytic activity
Process: biosynthetic process; metabolic process

References:
PMID 9278503, PMID 16738553, PMID 3076376, PMID 10571059, PMID 3076377, PMID 9205837